Reaction: (E)-caffeyl aldehyde (MNXM4498) = (E)-4-coumaraldehyde (MNXM4534)
Not balanced or not checked.
Compounds:
- (E)-caffeyl aldehyde (MNXM4498; chebi:28323), C9H8O3, charge 0, SMILES O=C/C=C/C1=CC(O)=C(O)C=C1
- (E)-4-coumaraldehyde (MNXM4534; chebi:28353), C9H8O2, charge 0, SMILES O=C/C=C/C1=CC=C(O)C=C1

The same reaction in each source database:
- KEGG: 4-Hydroxycinnamyl aldehyde <=> Caffeic aldehyde
- ModelSEED: p-Coumaraldehyde = Caffeyl aldehyde

Names: R06579
EC numbers: 1.14.13.-
Source identifiers: KEGG R06579, ModelSEED rxn04433
MetaNetX MNXR110366
